glycolysis and tca cycle (PW002047)

Organism: Saccharomyces cerevisiae
Category: Metabolic

Compounds and other labels in the diagram
1-Methylhistidine